MNXR109503: R05351

Reaction: NADH (MNXM10) + acetyl-CoA (MNXM1104266) + H(+) (MNXM1) = oxirane (MNXM2550) + CoA (MNXM727276) + NAD(+) (MNXM8)
Mass and charge balanced.
Compounds:
- NADH (MNXM10; chebi:57945), C21H27N7O14P2, charge -2, SMILES NC(=O)C1=CN([C@@H]2O[C@H](COP(=O)([O-])OP(=O)([O-])OC[C@H]3O[C@@H](N4C=NC5=C4N=CN=C5N)[C@H](O)[C@@H]3O)[C@@H](O)[C@H]2O)C=CC1
- acetyl-CoA (MNXM1104266; chebi:57288), C23H34N7O17P3S, charge -4, SMILES CC(=O)SCCNC(=O)CCNC(=O)[C@H](O)C(C)(C)COP(=O)([O-])OP(=O)([O-])OC[C@H]1O[C@@H](N2C=NC3=C2N=CN=C3N)[C@H](O)[C@@H]1OP(=O)([O-])[O-]
- H(+) (MNXM1; mnx:PROTON), H, charge 1, SMILES [H+]
- oxirane (MNXM2550; chebi:27561), C2H4O, charge 0, SMILES C1CO1
- CoA (MNXM727276; chebi:57287), C21H32N7O16P3S, charge -4, SMILES CC(C)(COP(=O)([O-])OP(=O)([O-])OC[C@H]1O[C@@H](N2C=NC3=C2N=CN=C3N)[C@H](O)[C@@H]1OP(=O)([O-])[O-])[C@@H](O)C(=O)NCCC(=O)NCCS
- NAD(+) (MNXM8; chebi:57540), C21H26N7O14P2, charge -1, SMILES NC(=O)C1=CC=C[N+]([C@@H]2O[C@H](COP(=O)([O-])OP(=O)([O-])OC[C@H]3O[C@@H](N4C=NC5=C4N=CN=C5N)[C@H](O)[C@@H]3O)[C@@H](O)[C@H]2O)=C1
EC numbers: 1.1.1.-

The same reaction in each source database:
- KEGG R05351: Ethylene oxide + CoA + NAD+ <=> Acetyl-CoA + NADH + H+
- ModelSEED rxn03653 (R05351): NAD + CoA + Ethylene oxide = NADH + Acetyl-CoA + H+
